Reaction: CMP (MNXM1103302) + H(+) (MNXM1) + a 1,2-diacyl-3-[3-(N-acetyl-alpha-D-neuraminyl)-beta-D-galactosyl]-sn-glycerol (MNXM4938) = CMP-N-acetyl-beta-neuraminate (MNXM1103953) + a 1,2-diacyl-3-O-(beta-D-galactosyl)-sn-glycerol (MNXM741362)
Mass and charge balanced.
Compounds:
- CMP (MNXM1103302; chebi:60377), C9H12N3O8P, charge -2, SMILES NC1=NC(=O)N([C@@H]2O[C@H](COP(=O)([O-])[O-])[C@@H](O)[C@H]2O)C=C1
- H(+) (MNXM1; mnx:PROTON), H, charge 1, SMILES [H+]
- a 1,2-diacyl-3-[3-(N-acetyl-alpha-D-neuraminyl)-beta-D-galactosyl]-sn-glycerol (MNXM4938; chebi:57832), C22H32NO18*2, charge -1, SMILES [*]C(=O)OC[C@H](CO[C@@H]1O[C@H](CO)[C@H](O)[C@H](O[C@]2(C(=O)[O-])C[C@H](O)[C@@H](NC(C)=O)[C@H]([C@H](O)[C@H](O)CO)O2)[C@H]1O)OC([*])=O
- CMP-N-acetyl-beta-neuraminate (MNXM1103953; chebi:57812), C20H29N4O16P, charge -2, SMILES CC(=O)N[C@H]1[C@H]([C@H](O)[C@H](O)CO)O[C@](OP(=O)([O-])OC[C@H]2O[C@@H](N3C=CC(N)=NC3=O)[C@H](O)[C@@H]2O)(C(=O)[O-])C[C@@H]1O
- a 1,2-diacyl-3-O-(beta-D-galactosyl)-sn-glycerol (MNXM741362; chebi:17615), C11H16O10*2, charge 0, SMILES [*]C(=O)OC[C@H](CO[C@@H]1O[C@H](CO)[C@H](O)[C@H](O)[C@H]1O)OC([*])=O

The same reaction in each source database:
- Rhea: a 1,2-diacyl-3-O-(beta-D-galactosyl)-sn-glycerol + CMP-N-acetyl-beta-neuraminate = a 1,2-diacyl-3-[3-(N-acetyl-alpha-D-neuraminyl)-beta-D-galactosyl]-sn-glycerol + CMP + H(+)

Names: galactosyldiacylglycerol alpha-2,3-sialyltransferase
EC numbers: 2.4.3.5 (galactosyldiacylglycerol alpha-2,3-sialyltransferase)
Source identifiers: Rhea 11664
MetaNetX MNXR165481
